Text mining of the figure suggests these Homo sapiens genes: NUMB, IFNG, SKP1, HES1, HES5, TGFBR1, THBS1, LTBP1, SP1, RHOA, NCSTN, FST, NODAL, PITX2, SMAD4, NLK, CAT, APC, CP, AR, GAS1, ZIC2, SMO, SUFU, RAB23, TSL, STAM, IL2, IL3, PIM1, IL6, EPO, EGFR

Caption: Pathway components were extracted from the KEGG database (http://www.genome.jp/kegg/kegg1.html). Sequences mainly from D. melanogaster were compared to the final P. tepidariorum assembly by BLAST. In cases where no D. melanogaster ortholog was present (grey boxes with grey or white typeface) the respective mouse or human sequence was used as query (see for details). Genes identified in the spider transcriptome are marked in blue. Pathway schematics modified from KEGG pathway model images http://www.genome.jp/kegg/kegg1.html. A Notch pathway; B TGFβ pathway; C Wnt pathway; D Hedgehog pathway; E Janus Kinase (JAK)-signal transducer and activator of transcription (STAT) pathway; F Mitogen-activated protein Kinase (MAPK) pathway.
Paper: A Comprehensive Reference Transcriptome Resource for the Common House Spider Parasteatoda tepidariorum . Nico Posnien, et al. PLoS One. 2014;9(8):e104885. PMC4132015, F5
Pathway figure: Notch, TGF-Beta, Wnt, Hedgehog, JAK-STAT and MAPK pathways
